Map: Chronic myeloid leukemia
KEGG network variation map nt06276, Homo sapiens
Category: Disease view; Cancer

[Members]
- EGF-EGFR-RAS-ERK signaling pathway (N00001): EGF -> EGFR -> GRB2 -> SOS -> RAS -> RAF -> MEK -> ERK -> CCND1
- BCR-ABL fusion kinase to RAS-ERK signaling pathway (N00002): BCR-ABL -> GRB2 -> SOS -> RAS -> RAF -> MEK -> ERK
- EGF-EGFR-PI3K signaling pathway (N00033): EGF -> EGFR -> PI3K -> PIP3 -> AKT -| BAD
- BCR-ABL fusion kinase to PI3K signaling pathway (N00048): BCR-ABL -> (CRKL+CBL+CRK) -> PI3K -> PIP3 -> AKT -| BAD
- TGF-beta signaling pathway (N00063): TGFB -> (TGFBR2+TGFBR1) -> (SMAD2,SMAD3) == SMAD4
- AML1-EVI1 fusion to TGF-beta signaling pathway (N00106): AML1-EVI1 -| SMAD3 == SMAD4
- EVI-1 overexpression to TGF-beta signaling pathway (N00107): EVI1* -| SMAD3 == SMAD4
- Cytokine-Jak-STAT signaling pathway (N00053): Cytokine -> Receptor -> JAK -> STAT => PIM1
- BCR-ABL fusion kinase to Jak-STAT signaling pathway (N00055): BCR-ABL -> STAT5 => BCL2L1
- MDM2-p21-Cell cycle G1/S (N00066): CDKN2A -| MDM2 -| TP53 => CDKN1A -| (CCND+CDK4/6) -> RB1 // E2F
- Deleted p14(ARF) to p21-cell cycle G1/S (N00067): CDKN2A* // MDM2 -| TP53 => CDKN1A -| (CCND+CDK4/6) -> RB1 // E2F
- Mutation-inactivated p16(INK4a) to p16-cell cycle G1/S (N00070): CDKN2A* // (CCND+CDK4/6) -> RB1 // E2F
- Loss of RB1 to cell cycle G1/S (N00074): RB1* // E2F
- Mutation-inactivated TP53 to transcription (N00115): TP53* // (CDKN1A,GADD45,BAX,BAK1,DDB2,POLK)

[Diseases]
- Chronic myeloid leukemia (H00004)

[Cross-references]
- PATH: hsa05220
